4--1-D-Ribitylamino-5-aminouracil (cpd02882) in ModelSEED biochemistry

formula C9H16N4O6, charge 0, mass 276.0; SMILES Nc1c(NC[C@H](O)[C@H](O)[C@H](O)CO)[nH]c(=O)[nH]c1=O; InChIKey XKQZIXVJVUPORE-RPDRRWSUSA-N

Synonyms: 1-[(5-amino-2,6-dioxo-1,2,3,6-tetrahydropyrimidin-4-yl)amino]-1-deoxy-D-ribitol; 4-(1-D-Ribitylamino)-5-amino-2,6-dihydroxypyrimidine; 5-A-RU; 5-Amino-6-(1-D-ribitylamino)uracil; 5-Amino-6-(D-ribitylamino)uracil; 5-Amino-6-ribitylaminouracil; 5-amino-2,6-dioxo-4-ribitylaminopyrimidine; 5-amino-6-(1-D-ribitylamino)pyrimidine-2,4(1H,3H)-dione

KEGG C04732; MetaCyc AMINO-RIBOSYLAMINO-1H-3H-PYR-DIONE; ChEBI 15934; BiGG 4r5au

Formed in:
- 2 6-7-Dimethyl-8--1-D-ribityllumazine => Riboflavin + 4--1-D-Ribitylamino-5-aminouracil (rxn00048, EC 2.5.1.9)
- H2O + 5-Amino-6--5-phosphoribitylaminouracil => Phosphate + 4--1-D-Ribitylamino-5-aminouracil (rxn05039, EC 3.1.3.-, 3.1.3.104)
- Phosphate + 2 6-7-Dimethyl-8--1-D-ribityllumazine => 5-Amino-6--5-phosphoribitylaminouracil + 4--1-D-Ribitylamino-5-aminouracil (rxn11279)
- O2 + Phosphate + 4 H+ + 6-7-Dimethyl-8--1-D-ribityllumazine => 4--1-D-Ribitylamino-5-aminouracil + 3-4-dihydroxy-2-butanone4-phosphate (rxn30727)
- 1,6-didemethyltoxoflavin => Glycine + 4--1-D-Ribitylamino-5-aminouracil (rxn42634)
Consumed in:
- 4--1-D-Ribitylamino-5-aminouracil + 3-4-dihydroxy-2-butanone4-phosphate => 2 H2O + Phosphate + 6-7-Dimethyl-8--1-D-ribityllumazine (rxn03080, EC 2.5.1.78)
- H2O + 2 NADP + p-hydroxyphenylpyruvate + 4--1-D-Ribitylamino-5-aminouracil => 2 NADPH + NH3 + 2 H+ + Oxalate + 7,8-didemethyl-8-hydroxy-5-deazariboflavin (rxn10499)
- H2O + 2 S-Adenosyl-L-methionine + p-hydroxyphenylpyruvate + 4--1-D-Ribitylamino-5-aminouracil => NH3 + 2 L-Methionine + 2 H+ + Oxalate + 2 5'-Deoxyadenosine + 7,8-didemethyl-8-hydroxy-5-deazariboflavin (rxn16233, EC 2.5.1.77)
- S-Adenosyl-L-methionine + L-Tyrosine + 4--1-D-Ribitylamino-5-aminouracil => L-Methionine + H+ + 5'-Deoxyadenosine + Iminoglycine + 5-amino-5-(4-hydroxybenzyl)-6-(D-ribitylimino)-5,6-dihydrouracil (rxn42355, EC 2.5.1.147)
- 4--1-D-Ribitylamino-5-aminouracil + (2S)-2-hydroxy-3-oxobutyl phosphate => 2 H2O + Phosphate + 6-7-Dimethyl-8--1-D-ribityllumazine (rxn49747)
- 4--1-D-Ribitylamino-5-aminouracil + Glyoxal => H2O + 5-(2-oxoethylideneamino)-6-(D-ribitylamino)uracil (rxn55419)
- 2-Oxopropanal + 4--1-D-Ribitylamino-5-aminouracil <=> H2O + 5-(2-oxopropylideneamino)-6-(D-ribitylamino)uracil (rxn55420)